Possible Homo sapiens genes, matched automatically to the figure's text: HSF1, ATF6, HDAC6

Caption: Schematic representation of secretory protein folding and quality control, the unfolded protein response pathway, and the heat shock response. In the endoplasmic reticulum, unfolded proteins (black lines) can be recognized and bound by chaperones, such as BiP (yellow circles). The increase in the concentration of BiP-unfolded protein complexes in the endoplasmic reticulum favors induction of the unfolded protein response (UPR). The UPR is regulated by ATF6 (light blue rectangle), PERK (green dimers), and IRE1 (orange dimers), which reside in the endoplasmic reticulum membrane. Upon activation, the UPR can increase cellular folding capacity by increasing chaperone synthesis, inducing endoplasmic reticulum expansion, and increasing the concentration of components of the endoplasmic reticulum associated degradation (ERAD) machinery. During ERAD, unfolded proteins in the endoplasmic reticulum are recognized, ubiquitylated by E3 ubiquitin ligases, and retrotranslocated via the action of p97 (blue circle), an AAA-ATPase, to the cytosol where they are degraded by the proteasome. Misfolded, aggregation-prone proteins, protein aggresomes, and damaged organelles can alternatively be targeted for autophagy via encapsulation in double membrane vesicles known as autophagosomes (light brown vesicles). LC3BII is an established marker of cellular autophagy and is associated with autophagosome membranes (light green circles), and proteins can be directed to autophagy degradation via HDAC6 (purple hexagon). Upon fusion with lysosomes (red vesicles), the material incorporated in the autophagolysosome is degraded (orange vesicles). In the absence of stress, HSF1, HSP90, HSP70, and HDAC6 can form a complex in the cytoplasm. During stress (for example, an increase in the concentration of unfolded protein or heat), HSF1 (orange rectangle) can translocate to the nucleus and induce the transcription of other proteins, like chaperones, to increase the cellular folding capacity. This is known as the heat shock response. At the same time, Hsp90 and Hsp70 (green and white rounded rectangles, respectively) are involved in cytoplasmic protein folding, dictating the fate of their clients. If the client fails to attain its final conformation, it will be ubiquitylated and degraded by the proteasome
Paper: Targeting protein quality control pathways in breast cancer. Sara Sannino, et al. BMC Biol. 2017;15:109. PMC5689203, F1
Pathway figure: Schematic representation of secretory protein folding and quality control, the unfolded protein response pathway, and the heat shock response
